Various types of N-glycan biosynthesis in Sungouiella intermedia
Subsystem of sintGEM, a genome-scale metabolic model of Sungouiella intermedia. It holds 2 reactions and 5 genes.

- beta-D-mannosyldiacetylchitobiosyldiphosphodolichol + GDP-alpha-D-mannose -> alpha-D-mannosyl-beta-D-mannosyldiacetylchitobiosyldiphosphodolichol + GDP + H+ in the Golgi. alpha 1,2-mannosyltransferase (EC 2.4.1.-), encoded by YJL139C [Seq_1823] or YOR099W [Seq_1828] or YOR099W [Seq_1992] or YBR199W [Seq_2086] or YOR099W [Seq_2590] or YNL029C [Seq_604]. PMID 14752117, 21623372, 8631921, 9020857.
- GDP-alpha-D-mannose + N,N'-diacetylchitobiosyldiphosphodolichol -> beta-D-mannosyldiacetylchitobiosyldiphosphodolichol + GDP in the cytoplasm. beta-1,4 mannosyltransferase (EC 2.4.1.142), encoded by YBR110W [Seq_3244]. PMID 6368538.

Genes: YJL139C, YOR099W, YBR199W, YNL029C, YBR110W